Data on one enzyme class from the literature (BRENDA)

Shen, Y.; Atreya, H.; Liu, G.; Szyperski, T. G-matrix Fourier transform NOESY-based protocol for high-quality protein structure determination (2005), J. Am. Chem. Soc., 127, 9085-9099 .
Organisms: Escherichia coli
Natural substrates and products: N4-acetylcytidine + H2O -> cytidine + acetate
Subunits: x * 14000, SDS-PAGE

Enzyme: EC 3.5.1.135: N4-acetylcytidine amidohydrolase.
Shen 2005, Protein: yqfB (P67603)
Shen 2005, Names used: yqfB